Compound: alpha,alpha'-Trehalose 6,6'-bismycolate
KEGG compound C04465

Properties
  Formula: C76H142O15
  Exact mass: 1295.0349
  Mol weight: 1295.9317

Reactions
  2 alpha,alpha'-Trehalose 6-mycolate <=> alpha,alpha-Trehalose + alpha,alpha'-Trehalose 6,6'-bismycolate (R07248, EC 2.3.1.122)

Classification
  Lipids > FA  Fatty acyls > FA01 Fatty Acids and Conjugates > FA0116 Mycolic acids
  Lipids > SL  Saccharolipids > SL03 Acyltrehaloses

Cross-references
  PubChem: 7088
  ChEBI: 18195
  LIPIDMAPS: LMFA01160002
  3DMET: B04943
  NIKKAJI: J2.751.156B
